Malonyl-CoA biosynthesis in Coxiella burnetii (strain CbuG_Q212) (Coxiella burnetii (strain Q212))

Class: Lipid metabolism

Sub-pathway: malonyl-CoA from acetyl-CoA
Step 1 of 1: Acetyl-coenzyme A carboxylase carboxyl transferase subunit alpha, gene accA (CbuG_0499), UniProt B6IYZ2, EC 2.1.3.15
  N(6)-carboxybiotinyl-L-lysyl-[protein] + acetyl-CoA = N(6)-biotinyl-L-lysyl-[protein] + malonyl-CoA [RHEA:54728]
  Location: Cytoplasm
  Evidence for the pathway: by sequence model
